Text mining of the figure suggests these Homo sapiens genes: PPAT, GART, AIC, PFAS, PAICS, ADSL, AIR, APRT, GMPS, HPRT1

Caption: TMZ-derived AIC incorporated into purine biosynthesis. Here, we represent the de novo (light blue) and purine salvage synthesis (magenta) pathways as well as the proposed TMZ-derived AIC salvage pathway (dark blue). Abbreviations for the purine metabolites are the following: PRPP: phosphoribosyl pyrophosphate, 5-PRA: 5-phosphoribosylamine, GAR: glycinamide ribonucleotide, AIR: aminoimidazole ribonucleotide, SAICAR: succinylaminoimidazole carboxamide ribonucleotide, AIC: 4-amino-5-imidazole carboxamide, AICAR: aminoimidazole carboxamide ribonucleotide, FAICAR: formamidoimidazole carboxamide ribonucleotide, IMP: inosine monophosphate, AMP: adenosine monophosphate, GMP: guanosine monophosphate, ADP: adenosine diphosphate, ATP: adenosine triphosphate, dATP: deoxyadenosine triphosphate, NAD+: nicotinamide adenine dinucleotide
Paper: Temozolomide-Derived
AIC Is Incorporated into Purine
Synthesis in Glioblastoma. Mark L. Sowers, et al. Chem Res Toxicol. 2025 Sep 09;38(10). PMC12541799, F2
Pathway figure: TMZ-derived AIC incorporated into purine biosynthesis
